Relations of Homo sapiens COX6B1 in Recon X, through Pathway Commons
The pairs below are inferred automatically from reactions and complexes. Any citations are for those, not for the pair itself.

COX6B1 catalyses a step that follows the step catalysed by ALDH1B1 [PMID 10453733, 10869362, 11047755, 12241082]; ALDH2 [PMID 10453733, 10869362, 11047755, 12241082]; ALDH3A2 [PMID 10453733, 10869362, 11047755, 12241082]; ALDH7A1 [PMID 10453733, 10869362, 11047755, 12241082]; ALDH9A1 [PMID 10453733, 10869362, 11047755, 12241082]; CYB5D1 [PMID 10869362, 12241082, 18831974]; SUOX [PMID 10869362, 12241082, 14729666]; VNN1 [PMID 10453733, 10869362, 11047755, 12241082]; VNN2 [PMID 10453733, 10869362, 11047755, 12241082]; VNN3P [PMID 10453733, 10869362, 11047755, 12241082].
COX6B1 catalyses a step that precedes the step catalysed by ALDH1B1 [PMID 10453733, 10869362, 11047755, 12241082]; ALDH2 [PMID 10453733, 10869362, 11047755, 12241082]; ALDH3A2 [PMID 10453733, 10869362, 11047755, 12241082]; ALDH7A1 [PMID 10453733, 10869362, 11047755, 12241082]; ALDH9A1 [PMID 10453733, 10869362, 11047755, 12241082]; CYB5D1 [PMID 10869362, 12241082, 18831974]; SOD2 [PMID 9376114, 10869362, 12241082, 12649272]; SUOX [PMID 10869362, 12241082, 14729666]; VNN1 [PMID 10453733, 10869362, 11047755, 12241082]; VNN2 [PMID 10453733, 10869362, 11047755, 12241082]; VNN3P [PMID 10453733, 10869362, 11047755, 12241082].
COX6B1 controls consumption of ferrocytochrome c [PMID 10869362, 12241082].
COX6B1 controls production of ferricytochrome c [PMID 10869362, 12241082]; superoxide [PMID 10869362, 12241082].
COX6B1 is in a complex with COX4I1 [PMID 14681455, 30030361, 30030519]; COX4I2; COX5A [PMID 14681455, 30030361, 30030519]; COX5B [PMID 14681455, 30030361, 30030519]; COX6A1 [PMID 14681455, 30030361, 30030519]; COX6A2; COX6B2; COX6C [PMID 14681455, 30030361, 30030519]; COX7A1; COX7A2 [PMID 14681455, 30030361, 30030519]; COX7A2L; COX7B [PMID 14681455, 30030361, 30030519]; COX7B2; COX7C [PMID 14681455, 30030361, 30030519]; COX8A [PMID 14681455, 30030361, 30030519]; COX8C.